Pathway figure: Roles of GSK-3 and microRNAs on epithelial mesenchymal transition and cancer stem cells
Paper: Roles of GSK-3 and microRNAs on epithelial mesenchymal transition and cancer stem cells. James A. McCubrey, et al. Oncotarget. 2017 Feb 21;8(8):14221-14250. PMC5355173, Figure 2
Text mining of the figure suggests these Homo sapiens genes: GRB2, IRS1, PTEN, PDK1, TSC2, TSC1, DEPTOR, MTOR, MLST8, RHEB, CTNNB1, CCND1, AXIN2

Caption: Two pathways activated by growth factors include the PI3K/PTEN/Akt/mTORC1 and Ras/Raf/MEK/ERK signaling pathways. Some of the regulatory interactions between GSK-3 and PI3K/PTEN/Akt/mTOR and Ras/Raf/MEK/ERK pathways are indicated. A generic growth factor (GF) is indicated in purple and the corresponding growth factor receptor (GFR) are indicated in green and yellow. Ras is indicated by a purple oval. Shc, Grb2 and SOS are indicated in orange ovals. Kinases are indicated in green ovals. The p85 regulatory and the p110 catalytic subunits of PI3K are indicated in green ovals. The PTEN phosphatase which dephosphorylates phosphatidylinositol (3,4,5)-trisphosphate (PIP3) into phosphatidylinositol (4,5)-bisphosphate (PIP2) (yellow ovals) is indicated in a light brown octagon. The PP2A and PP1 phosphatases which may activate GSK-3 by dephosphorylation are indicated in yellow octagons. TSC1 and TSC2 are indicated in light brown semi-circles. mTOR interacting proteins which positively regulate mTOR activity are indicated in yellow ovals. mTOR interacting proteins which negatively regulate mTOR activity are indicated in light brown ovals. Transcription factors activated by either ERK or Akt phosphorylation are indicated in yellow diamonds. The Foxo transcription factor FKHR that is inactivated by Akt phosphorylation is indicated by a light brown diamond. beta-catenin is indicated in light brown oval as it is inactivated after GSK-3 phosphorylation. Some of the types of proteins which are regulated by the beta-catenin pathway are indicated (c-Myc, c-Jun, PPPARδ, DKK, Axin2, VEGF, cyclin D). They are colored in light brown as their expression is inhibited by GSK-3 phosphorylation of beta-catenin. In addition, KRas can induce ERK which can result in activation of Ets and GSK-3 expression which can in turn have effects on IkappaK and NF-kappaB activity. Green arrows indicate activating events in pathways. Red arrows indicate inactivating events in pathway. Activating phosphorylation events are depicted in yellow circles with green Ps inside them. Inactivating phosphorylation events are depicted in yellow circles with red Ps inside them. This figure is provided to give the reader an idea of the multiple interactions of GSK-3 with various signaling molecules in the PI3K/PTEN/Akt/mTOR and Ras/Raf/MEK/ERK pathways.
